superpathway of pyrimidine deoxyribonucleotides de novo biosynthesis

Organism: Arabidopsis thaliana
Source: AraCyc PMN 17

Identifier: PWY-7211
Pathway class: Pyrimidine Deoxyribonucleotide De Novo Biosynthesis
Sub-pathways: superpathway of pyrimidine ribonucleotides de novo biosynthesis; pyrimidine deoxyribonucleotides de novo biosynthesis I
Linked pathways: L-aspartate -> L-aspartate biosynthesis; L-glutamine -> L-glutamine biosynthesis I

Steps:
[UMP biosynthesis I]
1. 2 ATP + L-glutamine + hydrogen carbonate + H2O => L-glutamate + carbamoyl phosphate + 2 ADP + phosphate + 2 H+ (EC 6.3.5.5; CARBPSYN-RXN)
   no enzyme is linked to this step in the database
2. L-aspartate + carbamoyl phosphate => H+ + N-carbamoyl-L-aspartate + phosphate (EC 2.1.3.2; ASPCARBTRANS-RXN)
   enzyme: aspartate carbamoyltransferase, encoded by AT3G20330; evidence: PMID 8041358. Note: The cDNA encoding aspartate carbamoyltransferase in Arabidopsis thaliana has been isolated and partly functionally characterized. Its molecular function of N-carbamoyl-L-aspartate from aspartate and carbamoyl-phosphate has been demonstrated by functionally complementing a auxotrophic yeast mutant deficient in the aspartate carbamoyltransferase activity [PMID 8041358].
3. H+ + N-carbamoyl-L-aspartate <=> (S)-dihydroorotate + H2O (EC 3.5.2.3; DIHYDROOROT-RXN)
   enzyme: dihydroorotase, encoded by AT4G22930; evidence: PMID 12369616. Note: Dihydroorotase is an enzyme involved in pyrimidine biosynthesis. The activity of this enzyme from Arabidopsis has been demonstrated through functional complementation of an E.coli pyrC mutant, and through direct measurement of dihydroorotase activity in pyrC mutants expressing this enzyme [PMID 12369616].
4. an electron-transfer quinone + (S)-dihydroorotate [in] => an electron-transfer quinol + orotate [in] (EC 1.3.5.2; DIHYDROOROTATE-DEHYDROGENASE-RXN)
   enzyme: dihydroorotate dehydrogenase, encoded by AT5G23300; evidence: PMID 12372626, 1303803. Note: The cDNA encoding dihydroorotic dehydrogenase has been identified in and partly characterized from Arabidopsis thaliana. The molecular function of oxidizing dihydroorotate to form orotate has been demonstrated by functional complementation of an auxotrophic yeast mutant deficient in this activity [PMID 1303803]. In addition, the purified recombinant protein expressed in E. coli was shown to carry out the oxidation however the endogenous electron acceptor has not yet been established. The characterization of dihydroorotic dehydrogenase in Arabidopsis revealed significant differences to their animal counterpart protein as specific inhibitors working in animals have no effects in the plant enzyme [PMID 12372626].
5. 5-phospho-α-D-ribose 1-pyrophosphate + orotate <=> orotidine 5'-phosphate + pyrophosphate (EC 2.4.2.10; OROPRIBTRANS-RXN)
   enzyme: UMP synthase (orotate phosphoribosyltransferase), encoded by AT3G54470; evidence: PMID 8041358. Note: The cDNA encoding the bi-functional UMP synthase expressing orotate phosphoribosyltransferase and orotidine-5'-phosphate decarboxylase activity catalyzing the fifth and sixth step in the de novo pyrimidine ribonucleotide biosynthesis has been isolated and partly functionally characterized in Arabidopsis thaliana. Its molecular function(s) of both forming orotidine-5'-monophosphate (OMP) using PRPP and decarboxylating OMP to UMP in the final step has been demonstrated by functionally complementing auxotrophic yeast mutants deficient in both activities [PMID 8041358].
6. orotidine 5'-phosphate + H+ => UMP + CO2 (EC 4.1.1.23; OROTPDECARB-RXN)
   enzyme: UMP synthase (orotidine-5'-phosphate decarboxylase activity), encoded by AT3G54470; evidence: PMID 8041358. Note: The cDNA encoding the bi-functional UMP synthase expressing orotate phosphoribosyltransferase and orotidine-5'-phosphate decarboxylase activity catalyzing the fifth and sixth step in the de novo pyrimidine ribonucleotide biosynthesis has been isolated and partly functionally characterized in Arabidopsis thaliana. Its molecular function(s) of both forming orotidine-5'-monophosphate (OMP) using PRPP and decarboxylating OMP to UMP in the final step has been demonstrated by functionally complementing auxotrophic yeast mutants deficient in both activities [PMID 8041358].
[UTP and CTP de novo biosynthesis]
7. ATP + UMP => ADP + UDP (EC 2.7.4.22, 2.7.4.14; RXN-12002)
   enzyme: UMP kinase, encoded by AT5G26667; inhibited by P1,P5-bis(5'-adenosyl) pentaphosphate (competitive); evidence: PMID 9576794, 9784243. Note: The cDNA encoding a UMP/CMP kinase catalyzing the phosphorylation of uridine-5'-monophosphate (UMP) to form uridine-5'-diphosphate (UDP) was isolated from Arabidopsis thaliana. The enzyme expressed a comparable activity towards cytidine-5'-monophosphate (CMP) to form the corresponding diphosphate (CDP) and was therefore named UMP/CMP kinase. The data obtained fit a random Bi-Bi reaction mechanism. The molecular function was confirmed twofold, first by functional complementation of a UMP/CMP kinase deficient yeast mutant and second by characterization of the recombinant protein expressed in and purified from E. coli [PMID 9576794]. Site-directed mutagenesis demonstrated the importance of the characteristic glycine-rich sequence GGPG(S/A)GK for ATP binding and enzyme catalysis [PMID 9784243].
   enzyme: UMP kinase, encoded by AT3G60180, AT3G18680, AT4G25280, AT3G10030, AT3G60961
8. ATP + UDP => ADP + UTP (EC 2.7.4.6; UDPKIN-RXN)
   enzyme: UDP kinase, encoded by AT4G09320.1
   enzyme: nucleoside-diphosphate kinase, encoded by AT5G63310; evidence: PMID 15465053, 15561724, 12506203, 15927941. Note: The cDNA encoding nucleoside diphosphate kinase 2 (AtNDK-2) was identified from Arabidopsis thaliana and recombinant expressed in E. coli. The molecular function of catalyzing the exchange transfer of a γ-phosphoryl group from a nucleoside triphosphate to a nucleoside diphosphate was confirmed with purified recombinant protein and the structure and mode of action demonstrated in the crystallized protein [PMID 15465053]. AtNDK-2 has been shown to be involved in the phytochrome mediated growth and developmental processes by interacting with the C-terminal domain of phytochrome A (PhyA) [PMID 15561724]. In addition AtNDK-2 takes part in cellular redox regulation by interacting with activated mitogen-activated protein kinases (MAPKs) conferring tolerance to environmental stresses such as reactive oxygen species (ROS) accumulation [PMID 12506203]. Furthermore, AtNDK-2 has been reported to be involved in auxin-regulated processes, particularly through the mediation of polar auxin transport [PMID 15927941].
9. ATP + UTP + L-glutamine + H2O => 2 H+ + ADP + phosphate + CTP + L-glutamate (EC 6.3.4.2; CTPSYN-RXN)
   enzyme: CTP synthase (glutamine hydrolyzing), encoded by AT3G12670, AT1G30820, AT4G02120, AT2G34890, AT4G20320
[pyrimidine deoxyribonucleotides de novo biosynthesis I]
10. UDP + a reduced thioredoxin => dUDP + an oxidized thioredoxin + H2O (EC 1.17.4.1; UDPREDUCT-RXN)
   enzyme: ribonucleoside-diphosphate reductase, encoded by AT5G40942.1
   enzyme: UDP reductase, encoded by AT3G23580.1
11. ATP + dUDP => ADP + dUTP (EC 2.7.4.6; DUDPKIN-RXN)
   enzyme: dUDP kinase, encoded by AT4G09320.1
12. dUTP + H2O => H+ + dUMP + pyrophosphate (EC 3.6.1.23, 3.6.1.9; DUTP-PYROP-RXN)
   no enzyme is linked to this step in the database
13. a 5,10-methylenetetrahydrofolate + dUMP => dTMP + a 7,8-dihydrofolate (EC 2.1.1.45; THYMIDYLATESYN-RXN)
   enzyme: thymidylate synthase, encoded by AT4G34570, AT2G21550, AT2G16370
14. ATP + dTMP => ADP + dTDP (EC 2.7.4.12, 2.7.4.13, 2.7.4.9; DTMPKI-RXN)
   enzyme: thymidylate kinase, encoded by AT5G59440; evidence: PMID 18036198. Note: The TMPK gene of Arabidopsis thaliana (initially named ZEU1) encodes a thymidylate kinase, an enzyme that synthesizes dTDP, the immediate precursor for the DNA building block dTTP. Disruption of the gene by a T-DNA insertion resulted in early seed abortion, at the zygote stage. Expression of the gene in the mutant was able to rescue the phenotype [PMID 18036198]. Transcription of the gene is activated during the G1/S-phase transition of the cell cycle. The single TMPK gene is capable of producing two proteins by alternative splicing; the longer isoform is targeted to the mitochondria, and the shorter to the cytosol [PMID 18036198]. Similar N-terminal extensions of the longer isoform are also found in TMPK ESTs of maize and of white spruce, indicating that alternative splicing of TMPK maybe common in plants.
15. ATP + dTDP => ADP + dTTP (EC 2.7.4.6; DTDPKIN-RXN)
   enzyme: dTDP kinase, encoded by AT4G09320.1
16. H2O + CTP => H+ + phosphate + CDP (EC 3.6.1.15; RXN-12195)
   no enzyme is linked to this step in the database
17. CDP + a reduced thioredoxin => dCDP + an oxidized thioredoxin + H2O (EC 1.17.4.1; CDPREDUCT-RXN)
   enzyme: ribonucleoside-diphosphate reductase, encoded by AT5G40942.1
   enzyme: CDP reductase, encoded by AT3G23580.1
18. ATP + dCDP => ADP + dCTP (EC 2.7.4.6; DCDPKIN-RXN)
   enzyme: dCDP kinase, encoded by AT4G09320.1

Genes (44): PYRB, PYR4, PYRD, AT3G54470, PYR6, AT3G60180, AT3G18680, AT4G25280, AT3G10030, AT3G60961, NDPK1, NDPK2, emb2742, AT1G30820, AT4G02120, AT2G34890, AT4G20320, RNR2B, RNR2A, THY-2, AT2G21550, THY-1, ZEU1, AT4G29700, AT4G29690, AT4G29680, AT4G29710, AT2G22530, DUT1, RNR1, APY1, AT5G66005, APY2, AT2G02970, AT1G14250, AT4G19180, AT1G14230, AT1G14240, CARB, CARA, AT4G23900, AT1G17410, AT4G23895, NDPK3
